Phenylalanine, tyrosine and tryptophan biosynthesis in Corynebacterium striatum
Subsystem of iCstr1116FB23 (BioModels MODEL2304270004), a genome-scale metabolic model of Corynebacterium striatum. It holds 19 reactions and 21 genes.

reaction | equation | compartment | EC | gene rule | PMID
DDPA: 3-deoxy-D-arabino-heptulosonate 7-phosphate synthetase | D-Erythrose 4-phosphate + H2O + Phosphoenolpyruvate -> 2-Dehydro-3-deoxy-D-arabino-heptonate 7-phosphate + Phosphate | default | 2.5.1.54 | I6I73_11550 | -
DHQS: 3-dehydroquinate synthase | 2-Dehydro-3-deoxy-D-arabino-heptonate 7-phosphate -> 3-Dehydroquinate + Phosphate | default | 4.2.3.4 | I6I73_00860 | -
DHQTi: 3-dehydroquinate dehydratase, irreversible | 3-Dehydroquinate -> 3-Dehydroshikimate + H2O | default | 4.2.1.10 | I6I73_09170 or I6I73_00865 | -
SHK3Dr: Shikimate dehydrogenase | 3-Dehydroshikimate + H+ + NADPH <-> NADP+ + Shikimate | default | 1.1.1.25, 1.1.1.282 | I6I73_00840 | -
SHKK: Shikimate kinase | ATP + Shikimate -> ADP + H+ + Shikimate 5-phosphate | default | 2.7.1.71 | I6I73_00855 | -
PSCVT: 3-phosphoshikimate 1-carboxyvinyltransferase | Phosphoenolpyruvate + Shikimate 5-phosphate <-> 5-O-(1-Carboxyvinyl)-3-phosphoshikimate + Phosphate | default | 2.5.1.19 | I6I73_04165 | -
CHORS: Chorismate synthase | 5-O-(1-Carboxyvinyl)-3-phosphoshikimate -> Chorismate + Phosphate | default | 4.2.3.5 | I6I73_00850 | -
ANS: Anthranilate synthase | Chorismate + L-Glutamine -> Anthranilate + L-Glutamate + H+ + Pyruvate | default | 4.1.3.27 | I6I73_08020 or (I6I73_08015 and I6I73_08025) or (I6I73_08020 and I6I73_08025) | -
ANPRT: Anthranilate phosphoribosyltransferase | Anthranilate + 5-Phospho-alpha-D-ribose 1-diphosphate -> Diphosphate + N-(5-Phospho-D-ribosyl)anthranilate | default | 2.4.2.18 | I6I73_08015 or I6I73_08020 | -
PRAIi: Phosphoribosylanthranilate isomerase (irreversible) | N-(5-Phospho-D-ribosyl)anthranilate -> 1-(2-Carboxyphenylamino)-1-deoxy-D-ribulose 5-phosphate | default | 5.3.1.24 | I6I73_08010 or I6I73_11860 | -
IGPS: Indole-3-glycerol-phosphate synthase | 1-(2-Carboxyphenylamino)-1-deoxy-D-ribulose 5-phosphate + H+ -> C'-(3-Indolyl)-glycerol 3-phosphate + CO2 + H2O | default | 4.1.1.48 | I6I73_08010 or I6I73_08020 or I6I73_11885 | -
TRPS1: Tryptophan synthase (indoleglycerol phosphate) | C'-(3-Indolyl)-glycerol 3-phosphate + L-Serine -> Glyceraldehyde 3-phosphate + H2O + L-Tryptophan | default | 4.2.1.20 | I6I73_08005 or (I6I73_08000 and I6I73_08005) | -
TRPS3: Tryptophan synthase (indoleglycerol phosphate) | C'-(3-Indolyl)-glycerol 3-phosphate -> Glyceraldehyde 3-phosphate + Indole | default | 4.1.2.8, 4.2.1.20 | I6I73_08005 or (I6I73_08000 and I6I73_08005) | -
TRPS2: Tryptophan synthase (indole) | Indole + L-Serine -> H2O + L-Tryptophan | default | 4.2.1.122, 4.2.1.20 | I6I73_08005 or (I6I73_08000 and I6I73_08005) | -
PHETA1: Phenylalanine transaminase | 2-Oxoglutarate + L-Phenylalanine <-> L-Glutamate + Phenylpyruvate | default | 2.6.1.1, 2.6.1.5, 2.6.1.57, 2.6.1.9 | I6I73_09020 or I6I73_05035 | -
TYRTA: Tyrosine transaminase | 2-Oxoglutarate + L-Tyrosine <-> 3-(4-Hydroxyphenyl)pyruvate + L-Glutamate | default | 2.6.1.1, 2.6.1.5, 2.6.1.57, 2.6.1.9 | I6I73_09020 or I6I73_05035 | -
CHORM: Chorismate mutase | Chorismate -> Prephenate | default | 5.4.99.5 | I6I73_03720 | -
PPND: Prephenate dehydrogenase | NAD+ + Prephenate -> 3-(4-Hydroxyphenyl)pyruvate + CO2 + NADH | default | 1.3.1.12 | I6I73_06905 | -
PPNDH: Prephenate dehydratase | H+ + Prephenate -> CO2 + H2O + Phenylpyruvate | default | 4.2.1.51, 4.2.1.91 | I6I73_08705 | -